EC 4.2.1.150, short-chain-enoyl-CoA hydratase (SABIO-RK enzyme)
Class: Lyases > Carbon-oxygen lyases > Hydro-lyases

Reactions measured:
- H2O + Crotonoyl-CoA <-> 3-Hydroxybutanoyl-CoA
- (S)-3-Hydroxyhexanoyl-CoA <-> H2O + trans-Hex-2-enoyl-CoA